(R,R)-chrysanthemol + NAD(+) = (1R,3R)-chrysanthemal + NADH + H(+)
Rhea reaction RHEA:60668

Left side:
- (R,R)-chrysanthemol: CHEBI:143898; formula C10H18O, charge 0; SMILES CC(C)=C[C@@H]1[C@@H](CO)C1(C)C
- NAD(+) [NAD(1−)]: CHEBI:57540; formula C21H26N7O14P2, charge -1; SMILES NC(=O)c1ccc[n+]([C@@H]2O[C@H](COP(=O)([O-])OP(=O)([O-])OC[C@H]3O[C@@H](n4cnc5c(N)ncnc54)[C@H](O)[C@@H]3O)[C@@H](O)[C@H]2O)c1
Right side:
- (1R,3R)-chrysanthemal [(R,R)-chrysanthemal]: CHEBI:143899; formula C10H16O, charge 0; SMILES CC(C)=C[C@@H]1[C@@H](C=O)C1(C)C
- NADH [NADH(2−)]: CHEBI:57945; formula C21H27N7O14P2, charge -2; SMILES NC(=O)C1=CN([C@@H]2O[C@H](COP(=O)([O-])OP(=O)([O-])OC[C@H]3O[C@@H](n4cnc5c(N)ncnc54)[C@H](O)[C@@H]3O)[C@@H](O)[C@H]2O)C=CC1
- H(+) [hydron]: CHEBI:15378; formula H, charge 1; SMILES [H+]
Reaction SMILES (left to right): CC(C)=C[C@@H]1[C@@H](CO)C1(C)C.NC(=O)C1=CC=C[N+]([C@@H]2O[C@H](COP(=O)([O-])OP(=O)([O-])OC[C@H]3O[C@@H](N4C=NC5=C4N=CN=C5N)[C@H](O)[C@@H]3O)[C@@H](O)[C@H]2O)=C1>>CC(C)=C[C@@H]1[C@@H](C=O)C1(C)C.NC(=O)C1=CN([C@@H]2O[C@H](COP(=O)([O-])OP(=O)([O-])OC[C@H]3O[C@@H](N4C=NC5=C4N=CN=C5N)[C@H](O)[C@@H]3O)[C@@H](O)[C@H]2O)C=CC1.[H+]
Status: approved, chemically balanced.
Gene Ontology function: GO:0004022 alcohol dehydrogenase (NAD+) activity
Specific form of: a primary alcohol + NAD(+) = an aldehyde + NADH + H(+) (RHEA:10736)

Enzymes curated in Swiss-Prot (1 proteins, 1 organisms):
- Tanacetum cinerariifolium (Dalmatian daisy) (Chrysanthemum cinerariifolium): ADH2, Alcohol dehydrogenase 2 (A0A2I7G3B3; physiological direction left-to-right; experimental; PMID:29122986)

Literature: PMID:29122986
